ADH4, alcohol dehydrogenase 4 (class II), pi polypeptide (Macaca mulatta)
============================================================

Lipid-related gene in the LIPID MAPS Proteome Database (LMP013734). Gene ID 707367.

Alternate names: alcohol dehydrogenase 4 (class II), pi polypeptide;
Map Location: chromosome:5